ELMO2 (engulfment and cell motility 2)
Signalling relations curated in SPIKE. Organism: Homo sapiens.

Upstream: MIR141 inhibits (-) ELMO2. Luciferase activity assay [Hyun 2009, PMID 20005803]
Upstream: MIR200A inhibits (-) ELMO2. Luciferase activity assay [Hyun 2009, PMID 20005803]
Upstream: MIR200B inhibits (-) ELMO2. Luciferase activity assay [Hyun 2009, PMID 20005803]
Upstream: MIR429 inhibits (-) ELMO2. Luciferase activity assay [Hyun 2009, PMID 20005803]